Organism: Homo sapiens

Regulation collected from pathway and interaction resources:
1. CDK6 (Cyclin-dependent kinase 6) acts on [this gene product] [BioGRID, HINT, HPRD, HuRI, IntAct, Lit-BM-17, PhosphoPoint, SPIKE; PMID 11124804, 12370184, 10022865, 17353931, 18394558, 25502805, 25910212, 32707033, 33961781, 8001816, 8840966, 25416956, 27107012, 31515488, 32296183, 23602568, 26186194, 16713569]
2. CDK4 (Cyclin-dependent kinase 4) acts on [this gene product] [HINT, HPRD, HuRI, IntAct, Lit-BM-17, PhosphoPoint, SPIKE; PMID 10022865, 11900540, 17353931, 25910212, 32707033, 33961781, 35271311, 8001816, 21988832, 25416956, 27107012, 31515488, 32296183, 23455922, 23602568, 26186194, 17145710]
3. E2F1 (Transcription factor E2F1) activates [this gene product] [ACSN, SPIKE, Wang; PMID 12077144, 18319725]
4. E2F2 (Transcription factor E2F2) activates [this gene product] [ACSN, SPIKE; PMID 12077144, 18319725]
5. E2F4 (Transcription factor E2F4) activates [this gene product] [ACSN, SPIKE; PMID 12077144, 18319725]
6. TP53 (Cellular tumor antigen p53) activates [this gene product] [HPRD, KEGG, SPIKE; PMID 16169070, 16713569]
7. KMT2A (Histone-lysine N-methyltransferase 2A) activates [this gene product] [SPIKE; PMID 16997566]
8. Signalling regulators without a cited paper, each activates [this gene product]: SP1, TFDP1, TFDP2 [Wang]
9. SP1 (Transcription factor Sp1) induces transcription of [this gene product] [ExTRI, FANTOM4, NTNU.Curated, TFactS, DoRothEA confidence A; PMID 12077144, 15107822, 18642058, 22504641]
10. E2F1 (Transcription factor E2F1) induces transcription of [this gene product] [ENCODE-proximal, ExTRI, IntAct, NTNU.Curated, ReMap, RegNetwork, TFactS, TRED, DoRothEA confidence A; PMID 12077144, 22504641]
11. AR (Androgen receptor) regulates transcription of [this gene product] [HTRIdb; PMID 20610535]
12. DNMT3A (DNA (cytosine-5)-methyltransferase 3A) represses transcription of [this gene product] [SIGNOR; PMID 26350239]
13. E2F4 (Transcription factor E2F4) induces transcription of [this gene product] [PAZAR, ReMap, TFactS, DoRothEA confidence A; PMID 12077144]
14. GLI3 (Transcription activator GLI3) induces transcription of [this gene product] [Pavlidis2021; PMID 22465667]
15. KLF1 (Krueppel-like factor 1) induces transcription of [this gene product] [ExTRI, SIGNOR; PMID 17442339]
16. MEN1 (Menin) represses transcription of [this gene product] [TRRUST; PMID 10523037]
17. NR4A2 (Nuclear receptor subfamily 4 group A member 2) induces transcription of [this gene product] [ExTRI, NTNU.Curated; PMID 21076412]
18. YY1 (Transcriptional repressor protein YY1) induces transcription of [this gene product] [NTNU.Curated, ReMap, DoRothEA confidence D; PMID 22504641]
19. Transcription factors without a cited paper, each regulates transcription of [this gene product]: KMT2A [KEGG, ReMap, DoRothEA confidence B]
20. Transcription factors without a cited paper, each induces transcription of [this gene product]: TCF3 [KEGG-MEDICUS]
21. Binding partners, no direction known: AHCYL1 [HINT, HuRI, IntAct; PMID 25910212, 25416956, 31515488, 32296183]; APLP1 [HPRD, SPIKE; PMID 16169070]; CCDC90B [HPRD, SPIKE; PMID 16169070]; COPS6 [HPRD, SPIKE; PMID 16169070]; DRAP1 [HPRD, SPIKE; PMID 16169070, 16713569]; GDF9 [HPRD, SPIKE; PMID 16169070]; IL9 [Cui2007, Wang]; LRIF1 [HPRD, SPIKE; PMID 16169070]; NAGK [HINT, IntAct; PMID 25910212, 25416956, 31515488]; NIF3L1 [HINT, IntAct; PMID 25910212, 25416956]; REL [HINT, IntAct; PMID 25910212, 25416956, 31515488]; SNU13 [HPRD, SPIKE; PMID 16169070]; TCF12 [HINT, IntAct; PMID 25910212, 25416956, 31515488]; TCF4 [HINT, IntAct; PMID 25910212, 25416956, 31515488]; TLE1 [HPRD, SPIKE; PMID 16169070]; UNC119 [HPRD, SPIKE; PMID 16169070]

Intercellular roles and location: intracellular

Target: CDKN2C
Identifier: P42773
Protein name: Cyclin-dependent kinase 4 inhibitor C